Cystine (cpd01018) in ModelSEED biochemistry

formula C6H12N2O4S2, charge 0, mass 240.0; SMILES [NH3+]C(CSSCC([NH3+])C(=O)[O-])C(=O)[O-]; InChIKey LEVWYRKDKASIDU-UHFFFAOYSA-N

Synonyms: 3,3'-disulfanediylbis(2-aminopropanoic acid); Dicysteine; L-cystine; alpha-Diamino-beta-dithiolactic acid

KEGG C01420; MetaCyc CYSTINE, cystine

Formed in:
- Cytidine [outside] => H+ [inside] + Cystine [inside] (rxn11081)
- NAD + 2 L-Cysteine <=> NADH + H+ + Cystine (rxn19351, EC 1.8.1.6)
- L-Glutamate [inside] + Cystine [outside] <=> L-Glutamate [outside] + Cystine [inside] (rxn27361)
- 2 L-Cysteine => 2 GSH + Cystine (rxn41379, EC 1.8.4.4)
- Thiocysteine + Dehydroalanine => Cystine (rxn42073)
- H2O [inside] + ATP [inside] + Cystine [outside] => ADP [inside] + Phosphate [inside] + H+ [inside] + Cystine [inside] (rxn42130, EC 7.4.2.k)
- Cystine [inside] <=> Cystine [outside] (rxn42783)
- H+ [outside] + Cystine [outside] <=> H+ [inside] + Cystine [inside] (rxn43401)
- 3 H2O + pyrrothine => Cystine (rxn45919)
Consumed in:
- 2 GSH + Cystine <=> Oxidized glutathione + 2 Cysteine (rxn00822, EC 1.8.4.4)
- 2 GSH + Cystine <=> 2 L-Cysteine + Oxidized glutathione (rxn17273, EC 1.8.4.4)
- H2O + Cystine <=> NH3 + Pyruvate + Thiocysteine (rxn19350, EC 4.4.1.-, 4.4.1.35)
- Cystine + Red-Thioredoxin <=> 2 L-Cysteine + Ox-Thioredoxin (rxn45926)